SCN4A (Homo sapiens): relations recorded in Comparative Toxicogenomics Database
This database curates links between chemicals and genes. Its gene-to-gene pairs are inferred by rule, often only because both genes are linked to the same chemical, so the cited papers may not show a direct effect.

SCN4A has its expression controlled by PPARA [PMID 19710929].
SCN4A is affected by 2,6-Dimethylphenol; 4-chloro-2-methylphenol [PMID 11282107]; 4-chloro-3,5-dimethylphenol [PMID 11282107]; 4-chlorophenol [PMID 11282107]; CGP 52608 [PMID 28238834]; N-methyl-4-phenylpyridinium [PMID 24810058]; S-(1,2-dichlorovinyl)-L-cysteine [PMID 35811015]; benzo[a]pyrene [PMID 27901495]; bis(2-ethylhexyl) phthalate [PMID 31163220]; bisphenol A [PMID 28505145, 31601247, 32387340]; cannabidiol [PMID 30219789]; cypermethrin [PMID 36063984]; ethylparaben [PMID 37690743]; fulvestrant [PMID 31601247]; lidocaine; lipopolysaccharide [PMID 35811015]; m-cresol [PMID 11282107]; pirinixic acid [PMID 19710929]; troglitazone [PMID 28934090]; valproic acid [PMID 29154799].
SCN4A is in a complex with RORA.